IKBKB: innate immunity interactions
Curated in InnateDB. Organism: Homo sapiens.

- SASH1 physically associates with IKBKB (IKKB) (physical association). coimmunoprecipitation, epithelial cell, embryonic kidney cell line, PMID 23776175
- SASH1 physically associates with IKBKB (IKKβ) (physical association). coimmunoprecipitation, epithelial cell, embryonic kidney cell line, PMID 23776175
- TNFRSF1A physically associates with IKBKB (IKK2) (physical association). coimmunoprecipitation, monocyte, histiocytic lymphoma cell, PMID 23815148